Ortholog: small nucleolar RNA SNORD64
KEGG ortholog K27112
Symbol: SNORD64

Genes in model organisms:
  Homo sapiens (human): 124900450, SNORD64
  Mus musculus (house mouse): Snord64
  Rattus norvegicus (rat): Snord64
